Plata2010_P_falciparum_iTH366 (BioModels MODEL1007060000): Others MitochondrialTCACycle
Organism: Plasmodium falciparum
13 reactions and 18 genes.

1. malate_dehydrogenase, EC 1.1.1.37
   L Malate + NAD+ ⇌ H_H + Nicotinamide adenine dinucleotide reduced + Oxaloacetate_C4H2O5  (cytosol)
   Genes: PFF0895w

2. PDH_ap, EC 1.2.4.1, 2.3.1.12, 1.8.1.4
   CoA + NAD+ + Pyruvate_C3H3O3 → Acetyl CoA + CO2_CO2 + Nicotinamide adenine dinucleotide reduced  (apicoplast)
   Genes: ((PF11_0256) or (PF14_0441)) and (PF10_0407) and (PFC0170c) and ((PF08_0066) or (PFL1550w))

3. succinate_dehydrogenase, EC 1.3.99.1
   Fumarate_C4H2O4 + FADH2 → Succinate_C4H4O4 + FAD  (mitochondria)
   Genes: (PF10_0334) or (PFL0630w)

4. Succinate-CoA ligase (ADP-forming), EC 6.2.1.5
   ATP_C10H12N5O13P3 + CoA + Succinate_C4H4O4 ⇌ ADP_C10H12N5O10P2 + Phosphate_HO4P + Succinyl CoA  (mitochondria)
   Genes: PF14_0295

5. succinate-CoA ligase (GDP-forming), EC 6.2.1.4
   CoA + GTP_C10H12N5O14P3 + Succinate_C4H4O4 ⇌ GDP_C10H12N5O11P2 + Phosphate_HO4P + Succinyl CoA  (mitochondria)
   Genes: PF11_0097

6. aconitate_hydratase, EC 4.2.1.3
   Citrate_C6H5O7 ⇌ cis Aconitate + H2O_H2O  (cytosol)
   Genes: PF13_0229

7. aconitate_hydratase, EC 4.2.1.3
   cis Aconitate + H2O_H2O ⇌ Isocitrate_C6H5O7  (cytosol)
   Genes: PF13_0229

8. fumarate_hydratase, EC 4.2.1.2
   Fumarate_C4H2O4 + H2O_H2O ⇌ L Malate  (mitochondria)
   Genes: PFI1340w

9. aconitate_hydratase, EC 4.2.1.3
   Citrate_C6H5O7 ⇌ cis Aconitate + H2O_H2O  (mitochondria)
   Genes: PF13_0229

10. aconitate_hydratase, EC 4.2.1.3
   cis Aconitate + H2O_H2O ⇌ Isocitrate_C6H5O7  (mitochondria)
   Genes: PF13_0229

11. isocitrate dehydrogenase (NADP+), EC 1.1.1.42
   Isocitrate_C6H5O7 + NADP+ ⇌ 2 Oxoglutarate + CO2_CO2 + Nicotinamide adenine dinucleotide phosphate reduced  (mitochondria)
   Genes: PF13_0242

12. AKGDH_mt, EC 1.2.4.2, 2.3.1.61, 1.8.1.4
   2 Oxoglutarate + CoA + NAD+ → CO2_CO2 + Nicotinamide adenine dinucleotide reduced + Succinyl CoA  (mitochondria)
   Genes: ((PF08_0045) or (PF13_0070)) and (PF13_0121) and ((PF08_0066) or (PFL1550w))

13. citrate_(Si)-synthase, EC 2.3.3.1
   Acetyl CoA + H2O_H2O + Oxaloacetate_C4H2O5 → Citrate_C6H5O7 + CoA + H_H  (mitochondria)
   Genes: PF10_0218

Genes: PFI1340w, PFF0895w, PF11_0256, PF14_0441, PF10_0407, PFC0170c, PF08_0066, PFL1550w, PF14_0295, PF10_0334, PFL0630w, PF13_0229, PF08_0045, PF13_0070, PF13_0121, PF10_0218, PF11_0097, PF13_0242